GMP biosynthesis in Alteromonas mediterranea (strain DSM 17117 / CIP 110805 / LMG 28347 / Deep ecotype)

Class: Purine metabolism

Sub-pathway: GMP from XMP (L-Gln route)
Step 1 of 1: GMP synthase [glutamine-hydrolyzing], gene guaA (MADE_1005260), UniProt B4RV80, EC 6.3.5.2
  XMP + L-glutamine + ATP + H2O = GMP + L-glutamate + AMP + diphosphate + 2 H(+) [RHEA:11680]
  Evidence for the pathway: by sequence model
